A biochemical reaction

Equation:
Divinyl chlorophyllide a + NADPH + H+ <=> Chlorophyllide + NADP+

Compounds:
* NADPH (C00005, C21H30N7O17P3)
* NADP+ (C00006, C21H29N7O17P3)
* H+ (C00080, H)
* Chlorophyllide (C02139, C35H34MgN4O5)
* Divinyl chlorophyllide a (C11832, C35H32MgN4O5)

Substrate-product pairs:
* NADPH / NADP+ (RC00001)
* Chlorophyllide / Divinyl chlorophyllide a (RC01376)

Pathways:
* Porphyrin metabolism (map00860)
* Biosynthesis of secondary metabolites (map01110)

This reaction is chlorophyllide-a:NADP+ oxidoreductase.
KEGG reaction R06272

Enzymes:
* 3,8-divinyl protochlorophyllide a 8-vinyl-reductase (NADPH) (EC 1.3.1.75)

Orthologs:
* divinyl chlorophyllide a 8-vinyl-reductase (DVR, K19073): Arabidopsis PCB2

Cross-references:
* RHEA: 14452
